selamectin
Homo sapiens, Comparative Toxicogenomics Database, MeSH C414354

Selamectin results in increased expression of:
- CDH1, ESR1 (PMID 26078298)

Interactions in context:
- selamectin inhibits the reaction [MXD1 protein binds to SIN3A protein] (PMID 26078298)
- selamectin inhibits the reaction [Chenodeoxycholic Acid promotes the reaction [NCOA2 protein modified form binds to NR1H4 protein]] (PMID 27773686)
- selamectin inhibits the reaction [Chenodeoxycholic Acid results in increased activity of NR1H4 protein] (PMID 25257666)
- selamectin inhibits the reaction [pregna-4,17-diene-3,16-dione results in decreased activity of NR1H4 protein] (PMID 25257666)

Effects on cell and tissue processes:
- selamectin results in increased response to antineoplastic agent, in Mammary Glands, Human, Cell Line, Tumor (PMID 26078298)
- [selamectin results in increased response to antineoplastic agent] which results in increased susceptibility to Tamoxifen, in Mammary Glands, Human, Cell Line, Tumor (PMID 26078298)
